Eksalb
KEGG drug D08828

[Properties]
- Component: Hydrocortisone, Killed bacillus coli, Killed staphylococcal, Killed chain cocci, Killed pseudomonad aeruginosa

[Efficacy]
- Anti-inflammatory

[Classification]
- Therapeutic category of drugs in Japan > 2  Agents affecting individual organs > 26  Epidermides > 264  Analgesics, anti-itchings, astringents, anti-inflammatory agents > 2649  Others

[Comment]
- Therapeutic category: 2649
- Product: D08828<JP>

[Cross-references]
- PubChem: 96025511
